Organism: Streptococcus pneumoniae (strain ATCC BAA-255 / R6)

Member: Glycerol-3-phosphate dehydrogenase [NAD(P)+], gene gpsA (spr1902), UniProt Q8DN59, EC 1.1.1.94
  dihydroxyacetone phosphate + NADH + H(+) => sn-glycerol 3-phosphate + NAD(+) [RHEA:11092]
  dihydroxyacetone phosphate + NADPH + H(+) => sn-glycerol 3-phosphate + NADP(+) [RHEA:11096]
  Location: Cytoplasm
  Evidence for the pathway: by sequence model

Pathway: glycerophospholipid metabolism (membrane lipid metabolism) in Streptococcus pneumoniae (strain ATCC BAA-255 / R6).
